Pathway figure: Advances in targeting cell surface signalling molecules for immune modulation
Paper: Advances in targeting cell surface signalling molecules for immune modulation. Sheng Yao, et al. Nat Rev Drug Discov. ;12(2):130-146. PMC3698571, F2
Candidate Homo sapiens genes, from OCR of the figure and alias matching: CD40, CD28, CD27, APC, BTLA, LAG3

Caption: a | To promote antigen-specific immune responses during priming in the lymphoid organs, distinctive co-stimulatory pathways can be engaged, such as CD28, CD137 (also known as 4-1BB), CD27, OX40 and CD40, by agonistic reagents or through blockade of the primary early checkpoint receptor cytotoxic T lymphocyte antigen 4 (CTLA4) by an antagonist. Vice versa, the CD28 co-stimulatory pathway can also be blocked by CTLA4–immunoglobulin (Ig) to inhibit T cell activation. b | To expand effector T cells or restore exhausted T cells in the peripheral organs, peripheral inhibitory pathways can be blocked, including the pathway mediated by B7 homolog 1 (B7H1) and programmed cell death protein 1 (PD1), B7H4, lymphocyte activation gene 3 (LAG3) as well as B- and T lymphocyte attenuator (BTLA); alternatively, co-stimulatory receptors on effector T cells — such as CD137 and OX40 — can be activated. mAb, monoclonal antibody.
